Compound: Epoxiconazole
KEGG compound C11229

Properties
- Formula: C17H13ClFN3O
- Exact mass: 329.0731
- Mol weight: 329.75

Cross-references
- CAS: 133855-98-8
- PubChem: 13408
- ChEBI: 4811 83759
- NIKKAJI: J638.881G
